Pathway figure: Interleukin-1 receptor associated kinase 1 (IRAK1) is epigenetically activated in luminal epithelial cells in prostate cancer
Paper: Interleukin-1 receptor associated kinase 1 (IRAK1) is epigenetically activated in luminal epithelial cells in prostate cancer. Undraga Schagdarsurengin, et al. Front Oncol. 2022;12:991368. PMC9549294, F5
Automatic matches of the figure's words to Homo sapiens gene names (unchecked): ETV6, ETV7, ZNF354C, ZNF454, ZNF343, ZNF189, ZNF530, ZNF816, ZFP57, ZNF416, ZNF417, ZNF549, STAT1, ZNF701, SMO, ZNF331, ZNF667, ZNF257, ZNF708, ZFP14, ZNF135, ZNF317, CREB3L4, HAL, CREB3, NFKB2, FOS, TRA, TP53, ETS1, TMPRSS2, ERG, ETV1, ETV4, ETV5, ELK4, JUN, MYC, ZEB1, RUNX2, SP1, ETS2, TCF3, EWSR1, FLI1, PAX5, KLF3
Automatic matches of the figure's words to Mus musculus gene names (unchecked): ba, Etv6, Zfp57, Stat1, Smo, pr, Zfp14, Creb3l4, Hal, Creb3, Nfkb2, Fos, Ets1, Tmprss2, Erg, Etv1, Etv4, Etv5, Elk4, Jun, Myc, Zeb1, Runx2, Sp1, Ets2, Tcf3, Ba1, Fosl1, Relb, Ewsr1, Fli1, Pax5, Klf3, te

Caption: Kyoto Encyclopedia of Genes and Genomes (KEGG) pathway analysis of transcription factors (TFs) with predicted binding sites in IRAK1-DMR. TFs with binding scores ≥300 were considered (JASPAR-2022). (A) Cnet plot showing top three enriched KEGG pathways among TFs with predicted strong binding sites in IRAK1-DMR. (B) The enriched KEGG pathway ‘Transcriptional misregulation in cancer’ is shown together with implicated TFs exhibiting predicted binding sites in IRAK1-DMR (red framed).
